UMP biosynthesis via de novo pathway in Gluconobacter oxydans (strain 621H) (Gluconobacter suboxydans)

Class: Pyrimidine metabolism

Sub-pathway: (S)-dihydroorotate from bicarbonate
Step 2 of 3: Aspartate carbamoyltransferase catalytic subunit, gene pyrB (GOX1267), UniProt Q5FRG8, EC 2.1.3.2
  carbamoyl phosphate + L-aspartate = N-carbamoyl-L-aspartate + phosphate + H(+) [RHEA:20013]
  Function: Catalyzes the condensation of carbamoyl phosphate and aspartate to form carbamoyl aspartate and inorganic phosphate, the committed step in the de novo pyrimidine nucleotide biosynthesis pathway.
  Evidence for the pathway: by sequence model

Sub-pathway: UMP from orotate
Step 2 of 2: Orotidine 5'-phosphate decarboxylase, gene pyrF (GOX2235), UniProt Q5FNS8, EC 4.1.1.23
  orotidine 5'-phosphate + H(+) = UMP + CO2 [RHEA:11596]
  Evidence for the pathway: by sequence model
